MYADM: innate immunity interactions
Curated in InnateDB. Organism: Homo sapiens.

- EGR1 interacts with MYADM (physical association; MYADM dna). chromatin immunoprecipitation array, monocyte, peripheral blood, PMID 19374776